# C1b-C1c:*-O1a:C1y+C8y-C1y+C8y
KEGG reaction class RC03550 (atom-type changes at the reaction centre, the different atoms and the matched atoms)

[Substrate-product pairs]
  7-Deoxycylindrospermopsin / 7-epi-Cylindrospermopsin
  Cylindrospermopsin / 7-Deoxycylindrospermopsin

[Reactions]
  7-Deoxycylindrospermopsin + 2-Oxoglutarate + Oxygen <=> 7-epi-Cylindrospermopsin + Succinate + CO2 (R12510)
  7-Deoxycylindrospermopsin + 2-Oxoglutarate + Oxygen <=> Cylindrospermopsin + Succinate + CO2 (R12509)
